Set: MU_ACID-SYNTHETIC-GENE_LEC1-OXI_UP
Species: Arabidopsis thaliana
Database: PlantGSEA
Description: Upregulated fatty acid synthetic genes in LEC1-Oxi plants (Table S1 PubmedID:18689444)
Collection: Literature

Genes (434):
AT5G13970, OLEO3, NUDT3, NTMC2T2.1, ABCF4, AT4G25680, GLN1;5, AT1G34320, TGA7, RPN5B, AT4G31760, SUS2, AT3G11620, AT5G24010, HSD6, AT3G23480, AT1G68160, AT1G03890, MBD13, emb2742, BLI, AT3G52070, ARP4, AT5G44380, AT1G62500,
SESA1, AT1G12230, AT1G28030, AT3G15260, AT1G73980, AT3G23470, GPDHC1, FRA1, FUS3, EMB3147, AT5G08360, PAA2, CCP1, SESA4, AT1G13570, ENODL4, CRH1, AT2G38370, ACP5, AT1G71690, IWS1, GSTT2, AT1G03270, AT1G65020, CLH2,
EEL, AT4G33280, BETA-TIP, CHR11, SESA5, CYP77A4, CASP, AT1G71691, AT5G58000, AT5G57970, SNL2, AT4G36190, PAA1, AT5G48500, AT1G47330, SESA2, TRM10, ATK2, SIK1, BAG7, PIS2, EIN3, AT5G54370, AT1G06700, LUP1,
AT5G14030, AT1G35190, ATS3, AT2G24440, AT4G25980, CDPK2, BGLU21, GC6, PATL1, AT3G49490, AT1G75370, RL2, Phox3, CPK5, TUBG1, TI2, AT5G63620, AT5G25770, AT2G22660, DRIP2, AT2G25980, RUS6, AT4G22850, AT2G38180, AT5G65530,
BETA-VPE, AT5G24130, AT1G12650, AT5G19440, TIP3;1, EPR1, UBC30, AT5G44360, AT5G60760, AT3G29180, NOL, SNL1, AT5G61450, HEN1, TPP2, FAB1, CYP88A3, CRU3, GSTT3, AT5G06610, AT1G65090, LEC1, AT1G22060, AT5G54930, BAM5,
GLYI7, AT1G23120, AT3G23090, AT5G62800, OLEO1, ATPXG2, KCS18, SUVH6, AT3G02630, SMT3, ATOEP16-2, AT2G03350, BGLU29, LINC1, NRPE5, HMGS, AT5G08750, BZO1, AT1G29680, XYP1, AT1G09510, AT2G14835, AT3G01570, IQD30, FLC,
CAC3, AT1G61620, PDIL5-3, AT5G14500, PATL2, BRM, scpl17, AL6, AT1G04660, VIT1, PKL, DJ1B, ABI3, NRPD1B, AT5G43770, AT4G30630, AT2G34700, NHX6, AT3G61670, AT5G65910, AT5G63700, CYP96A1, AT1G53460, AT1G55840, DPBF2,
ABCC5, AT1G64330, ATS1, AT3G61260, AT5G05230, AIL6, CYP708A3, AT5G50180, AT2G23360, NST-K1, AT1G15160, MGP2, SNRK2.1, AAE13, AGL15, CRU2, CKB2, VRN2, AT1G05350, EML1, AT1G31150, HCF164, G6PD4, PAP85, UMAMIT23,
EB1B, AT1G54860, PDIL1-1, FDM2, PEI1, AT4G02630, ACBP5, AR791, LPR1, SUC2, AT1G07040, AT1G80290, ABCA1, AT1G17130, CYL1, AT1G68470, AT4G36195, AT5G44080, SCPL19, GA20OX3, RIP5, PAP18, AT1G47540, FDH, GCP2,
FaTA, AT5G25470, AT5G47800, NF-YC11, PKS2, IAA7, AT4G39900, AT1G65010, AT1G63430, Hrd1A, TAF11, AT1G19230, AT1G62610, AT2G34670, BGLU22, AT4G25900, AT4G25210, UAH, AT1G26410, REV7, HY5, FIP37, AT2G21160, AT1G62290, AT1G10410,
AT3G18570, GLYI8, FDM3, CHR38, AT5G08415, SYP132, AT1G71695, MAN7, LPR2, PUB49, OLEO4, AT5G06810, AT4G13840, HSFB4, AT1G75280, AT3G03330, FAB1B, AT5G65750, HSD1, WLIM1, BIO2, AT5G48460, AT5G04380, AT1G22170, AT4G36700,
AT2G27360, AT1G60730, SSI2, AT5G04600, AT1G51745, AT3G10200, SGR2, OLEO2, SLD2, GBF6, PKP-BETA1, HA4, AT4G31060, ABCG15, CHR40, AT5G08460, PEL3, MOD1, AOP3, BETA-UP, OS9, ACD2, NF-YB6, RPT5B, RDH2,
AT3G19910, AT5G16880, AT1G04560, AT3G13510, AT1G80950, GSO2, AT3G54940, FAD2, SSL2, VTE1, ENODL3, AT4G29420, AT5G05480, AT1G02330, CSLC5, iqd9, ACLA-3, AT4G27120, PDH-E1 ALPHA, Nek7, OVA9, AT4G36270, AT1G76270, AT1G27120, TRM13,
AT5G16240, AT5G22580, AT1G20370, CYP714A1, AT1G17860, PKDM7D, MNS3, AT1G12080, AT5G40450, AT1G48280, HOS15, FAD3, AT4G16650, AT5G59170, XLG3, AT3G63040, ARI15, AT3G15970, FDM1, AT4G19380, AT1G28640, AT2G28490, KT1, Mik, ACP1,
EMB175, AT2G18560, AT1G50110, AT2G02780, MEE59, UNE18, AT2G18570, AT3G46920, AT5G57410, BCE2, VPS35C, HPR3, AT2G34590, AT5G02370, SPS3F, SGS3, MEE26, MAP65-1, AT5G25510, CAC2, AT1G52670, SHD, AT3G20260, AT3G05910, AT1G78500,
SESA3, AT5G56590, WNK6, AT4G02340, VPS35B, KU80, AT5G04830, ALDH7B4, PER1, AT5G22810, E12A11, SMT1, AT1G12120, AT5G09300, LPD1, AT1G12830, CDC5, PDIL1-4, AT3G54190, AT5G39220, AT1G33700, AT3G48760, GLX1, XND1, AT5G14610,
AT1G63420, E2F1, UBP6, MHX, AT2G18770, AT2G33520, AT5G59210, AT4G14350, AT1G76660, AT2G24420, AT1G56090, AT2G25280, HSD5, AT4G24790, AT4G36860, AT4G05160, AT3G21400, EMB2754, PRXR1, AT2G13690, AT4G32290, AT1G15150, MCCA, LBD42, CRA1,
ATB2, CHX18, AT1G60690, ALDH2B7, GSTU20, STP7, BCCP2, AGT2, ATMAP65-6
